Curated chemical-gene interactions, Comparative Toxicogenomics Database
Organism: Mus musculus

Interactions in context:
- the compound inhibits the reaction [Cadmium Chloride results in decreased expression of AHR protein] (PMID 35983679)
- the compound inhibits the reaction [Cadmium Chloride results in increased expression of IL1B protein] (PMID 35983679)
- the compound inhibits the reaction [Cadmium Chloride results in increased activity of MPO protein] (PMID 35983679)
- the compound inhibits the reaction [Cadmium Chloride results in increased phosphorylation of NFKBIA protein] (PMID 35983679)
- the compound inhibits the reaction [Cadmium Chloride results in increased phosphorylation of RELA protein] (PMID 35983679)
- the compound inhibits the reaction [Cadmium Chloride results in increased expression of TLR4 protein] (PMID 35983679)
- the compound inhibits the reaction [Cadmium Chloride results in increased expression of TNF protein] (PMID 35983679)

Effects on cell and tissue processes:
- the compound inhibits the reaction [Cadmium Chloride results in increased neutrophil extravasation], in Lung (PMID 35983679)

Compound: fargesin (MeSH C539377)
